EC 3.4.11.6: aminopeptidase B

Other names: arginine aminopeptidase; arginyl aminopeptidase; arylamidase II; cytosol aminopeptidase IV
Class: Hydrolases (EC 3.-.-.-) > Acting on peptide bonds (peptidases) (EC 3.4.-.-) > Aminopeptidases (EC 3.4.11.-)
Reaction catalysed:
- Release of N-terminal Arg and Lys from oligopeptides when P1' is not Pro. Also acts on arylamides of Arg and Lys
Comments:
- Cytosolic or membrane-associated enzyme from mammalian tissues, activated by chloride ions and low concentrations of thiol compounds.
- One of the activities of the bifunctional enzyme EC 3.3.2.6.
- Belongs to peptidase family M1.
Cofactors recorded on its proteins: Zn(2+) (5)

Swiss-Prot proteins (5 in 5 organisms):
- Bacillus subtilis (strain 168): ywaD (P25152)
- Caenorhabditis elegans: ltah-1.1 (G5EFT4)
- Homo sapiens (Human): RNPEP (Q9H4A4)
- Mus musculus (Mouse): Rnpep (Q8VCT3)
- Rattus norvegicus (Rat): Rnpep (O09175)
